Curated chemical-gene interactions, Comparative Toxicogenomics Database
Organism: Kryptolebias marmoratus

The compound results in decreased expression of mRNA:
- DRD4 (PMID 32380192)

The compound results in increased expression of mRNA:
- MAOA (PMID 32380192)

Compound: beta-N-methylamino-L-alanine (MeSH C001824)
